Reaction: Iminoglycine (MNXM1093232) + H2O (WATER) = glyoxylate (MNXM69) + NH4(+) (MNXM729302)
Not balanced or not checked.
Compounds:
- Iminoglycine (MNXM1093232; biggM:imgly)
- H2O (WATER; mnx:WATER), H2O, charge 0, SMILES [H]O[H]
- glyoxylate (MNXM69; chebi:36655), C2HO3, charge -1, SMILES O=CC(=O)[O-]
- NH4(+) (MNXM729302; chebi:28938), H4N, charge 1, SMILES [H][N+]([H])([H])[H]

The same reaction in each source database:
- BiGG: Glyoxylate + Ammonium = H2O H2O + Iminoglycine

Names: Glycine oxidase

Source identifiers: BiGG GLYCOX2, BiGG GLYCOX2_h
MetaNetX MNXR157858
